dihydroxybenzoylserine-iron (cpd33092) in ModelSEED biochemistry

formula C10H8FeNO6, charge 0, mass 294.023; SMILES O=C(N[C@@H](CO)C(=O)[O-])c1cccc2c1[O][Fe+][O]2; InChIKey GRWHJFDPSIMTMT-RGMNGODLSA-M

Synonyms: Fe(III)-[N-(2,3-dihydroxybenzoyl)-L-serine]; Fe3+-[N-(2,3-dihydroxybenzoyl)-L-serine] complex; ferric N-(2,3-dihydroxybenzoyl)-L-serine; iron(III)-[N-(2,3-dihydroxybenzoyl)-L-serine] complex

MetaCyc CPD-17082; ChEBI 143010

Formed in:
- 3 H2O + H+ + ferric enterobactin => 2 2,3-Dihydroxy-N-benzoyl-L-serine + dihydroxybenzoylserine-iron (rxn49928)
- H2O + Fe(III)-[N-(2,3-dihydroxybenzoyl)-L-serine]2 <=> 2,3-Dihydroxy-N-benzoyl-L-serine + dihydroxybenzoylserine-iron (rxn54634)
- H2O + iron(III)-[(2,3-dihydroxybenzoylserine)2] complex <=> 2,3-Dihydroxy-N-benzoyl-L-serine + dihydroxybenzoylserine-iron (rxn59697)
Consumed in:
- NADPH + 3 H+ + 2 dihydroxybenzoylserine-iron => NADP + 2 2,3-Dihydroxy-N-benzoyl-L-serine + 2 Fe+2 (rxn60554)